Pathway figure: Model of two interconnected Schizosaccharomyces pombe H2O2-responsive pathways
Paper: Cysteine-Based Redox Switches in Enzymes. Chananat Klomsiri, et al. Antioxid Redox Signal. 2011 Mar 15;14(6):1065-1077. PMC3064533, F5
Candidate Homo sapiens genes, from OCR of the figure and alias matching: KMT2B, AR, RP9, ATF1

Caption: Model of two interconnected Schizosaccharomyces pombe H2O2-responsive pathways. (A) Mechanism for the redox relay between Tpx1 and Pap1. Partitioning of the sulfenic acid of Tpx1 between condensation with the normal resolving cysteine of the catalytic cycle or a thiol group from Pap1 proceeds in a similar way as the Gpx3–Yap1 pathway shown in . Activation of Pap1 regulates expression of a thioredoxin (from trx2) and cytosolic catalase-1 (from ctt1). At high concentrations of H2O2, Tpx1 is hyperoxdized to sulfinic acid, which can be reversed by sulfiredoxin. (B) The Sty1 pathway. Sty1 (also known as Spc1), a relative of the c-Jun N-terminal kinase/p38 stress-activated protein kinases in higher organisms, is activated independently by a phosphorelay system that is promoted by formation of a mixed disulfide between Cys35 on Sty1 and the peroxidatic Cys of Tpx1. Activated Sty1 activates the bZIP-type transcription factor Atf1, leading to upregulation of antioxidant gene expression (including Gpx from gpx1 and sulfiredoxin from srx1). An alternative mode of activating Sty1 may be formation of an internal disulfide bond that is induced by high H2O2 concentrations. Pap1, Schizosaccharomyces pombe activator protein-1; Sty1, stress-activated protein kinase in fission yeast.
